# ydfS

Organism: Bacillus subtilis 168
Source: DBTBS 4.1

Genes
Genes Synonyms Direction Genome position Function COG ID
ydfS
+ 601019..601726 COG2323S

Operon evidence: upstream and downstream genes are on the opposite strand
Reference: Wang S, et al. (2006)

Promoters

Binding factor Regulation Location Absolute position Binding seq.(cis-element) Experimental evidence
SigG Promoter -37:+14 600919..600969 CGAACAATATTTTTGGTATAGATGGATATATTAAGCCAAACAATGATAGCA Wang S, et al. (2006): AR, Race-PCR

Terminator

Terminator sequence Absolute position Position from stop codon Free energy [kcal/mol] Downstream of
CAAACGTAGAAGCTTCGGAATCAAAAAAATGTTCCGGGGCTTTATATTTGAGCAC
           >>>>>>>>>>>>      <<<<<<<<<<<
602057..602085
331..359
-15.0
ydfS
